Leukotriene B4 biosynthesis in Rattus norvegicus (Rat)

Class: Lipid metabolism

Member: Leukotriene A-4 hydrolase, gene Lta4h, UniProt P30349, EC 3.3.2.6, 3.4.11.4
  leukotriene A4 + H2O => leukotriene B4 [RHEA:22324] PMID:1544505
  (5S,6S)-epoxy-(18R)-hydroxy-(7E,9E,11Z,14Z,16E)-eicosapentaenoate + H2O => resolvin E1 [RHEA:50272]
  (5S,6S)-epoxy-(18S)-hydroxy-(7E,9E,11Z,14Z,16E)-eicosapentaenoate + H2O => 18S-resolvin E1 [RHEA:51988]
  Release of the N-terminal residue from a tripeptide.
  leukotriene A5 + H2O => leukotriene B5 [RHEA:85599]
  Cofactors: Zn(2+)
  Regulation: Inhibited by bestatin (By similarity). Inhibited by captopril (PubMed:1544505). The epoxide hydrolase activity is restrained by suicide inactivation that involves binding of LTA4 to Tyr-379. 4-(4-benzylphenyl)thiazol-2-amine (ARM1) selectively inhibits the epoxide hydrolase activity (By similarity).
  Location: Cytoplasm
  Function: Bifunctional zinc metalloenzyme that comprises both epoxide hydrolase (EH) and aminopeptidase activities (By similarity). Acts as an epoxide hydrolase to catalyze the conversion of LTA4 to the pro-inflammatory mediator leukotriene B4 (LTB4), as well as other lipid epoxides (PubMed:1544505). Also has aminopeptidase activity, with high affinity for N-terminal arginines of various synthetic tripeptides. In addition to its pro-inflammatory EH activity, may also counteract inflammation by its aminopeptidase activity, which inactivates by cleavage another neutrophil attractant, the tripeptide Pro-Gly-Pro (PGP), a bioactive fragment of collagen generated by the action of matrix metalloproteinase-9 (MMP9) and prolylendopeptidase (PREPL). Involved also in the biosynthesis of resolvin E1 and 18S-resolvin E1 from eicosapentaenoic acid, two lipid mediators that show potent anti-inflammatory and pro-resolving actions (By similarity).
  Evidence for the pathway: experimental (PMID:1544505)
Member: Cytosolic phospholipase A2, gene Pla2g4a, UniProt P50393, EC 3.1.1.4, 3.1.1.5
  a 1,2-diacyl-sn-glycero-3-phosphocholine + H2O => a 1-acyl-sn-glycero-3-phosphocholine + a fatty acid + H(+) [RHEA:15801]
  a 1-O-alkyl-2-acyl-sn-glycero-3-phosphocholine + H2O => a 1-O-alkyl-sn-glycero-3-phosphocholine + a fatty acid + H(+) [RHEA:36231]
  a 1-acyl-sn-glycero-3-phosphocholine + H2O => sn-glycerol 3-phosphocholine + a fatty acid + H(+) [RHEA:15177]
  1-hexadecanoyl-2-(5Z,8Z,11Z,14Z-eicosatetraenoyl)-sn-glycero-3-phosphocholine + H2O => 1-hexadecanoyl-sn-glycero-3-phosphocholine + (5Z,8Z,11Z,14Z)-eicosatetraenoate + H(+) [RHEA:40427]
  1,2-di-(5Z,8Z,11Z,14Z-eicosatetraenoyl)-sn-glycero-3-phosphocholine + H2O => 1-(5Z,8Z,11Z,14Z-eicosatetraenoyl)-sn-glycero-3-phosphocholine + (5Z,8Z,11Z,14Z)-eicosatetraenoate + H(+) [RHEA:41075]
  1-octadecanoyl-2-(5Z,8Z,11Z,14Z-eicosatetraenoyl)-sn-glycero-3-phosphocholine + H2O => 1-octadecanoyl-sn-glycero-3-phosphocholine + (5Z,8Z,11Z,14Z)-eicosatetraenoate + H(+) [RHEA:40519]
  1-hexadecanoyl-2-(9Z,12Z-octadecadienoyl)-sn-glycero-3-phosphocholine + H2O => (9Z,12Z)-octadecadienoate + 1-hexadecanoyl-sn-glycero-3-phosphocholine + H(+) [RHEA:40811]
  1-octadecanoyl-2-(9Z,12Z,15Z-octadecatrienoyl)-sn-glycero-3-phosphocholine + H2O => (9Z,12Z,15Z)-octadecatrienoate + 1-octadecanoyl-sn-glycero-3-phosphocholine + H(+) [RHEA:41307]
  1-(5Z,8Z,11Z,14Z-eicosatetraenoyl)-2-hexadecanoyl-sn-glycero-3-phosphocholine + H2O => 1-(5Z,8Z,11Z,14Z-eicosatetraenoyl)-sn-glycero-3-phosphocholine + hexadecanoate + H(+) [RHEA:41071]
  1-O-hexadecyl-2-(5Z,8Z,11Z,14Z)-eicosatetraenoyl-sn-glycero-3-phosphocholine + H2O => 1-O-hexadecyl-sn-glycero-3-phosphocholine + (5Z,8Z,11Z,14Z)-eicosatetraenoate + H(+) [RHEA:41067]
  1,2-di-(9Z-octadecenoyl)-sn-glycero-3-phospho-(1'-sn-glycerol) + H2O => 1-(9Z-octadecenoyl)-sn-glycero-3-phospho-(1'-sn-glycerol) + (9Z)-octadecenoate + H(+) [RHEA:41123]
  1-octadecanoyl-2-(5Z,8Z,11Z,14Z-eicosatetraenoyl)-sn-glycero-3-phosphate + H2O => 1-octadecanoyl-sn-glycero-3-phosphate + (5Z,8Z,11Z,14Z)-eicosatetraenoate + H(+) [RHEA:40451]
  1-hexadecanoyl-sn-glycero-3-phosphocholine + H2O => sn-glycerol 3-phosphocholine + hexadecanoate + H(+) [RHEA:40435]
  2-(prostaglandin E2)-sn-glycero-3-phosphoethanolamine + H2O => sn-glycero-3-phosphoethanolamine + prostaglandin E2 + H(+) [RHEA:53704]
  2-[(15S)-hydroxy-(5Z,8Z,11Z,13E)-eicosatetraenoyl]-sn-glycero-3-phosphocholine + H2O => (15S)-hydroxy-(5Z,8Z,11Z,13E)-eicosatetraenoate + sn-glycerol 3-phosphocholine + H(+) [RHEA:53700]
  2-[(15R)-hydroxy-(5Z,8Z,11Z,13E)-eicosatetraenoyl]-sn-glycero-3-phosphocholine + H2O => (15R)-hydroxy-(5Z,8Z,11Z,13E)-eicosatetraenoate + sn-glycerol 3-phosphocholine + H(+) [RHEA:53696]
  2-(prostaglandin E2)-sn-glycero-3-phosphocholine + H2O => prostaglandin E2 + sn-glycerol 3-phosphocholine + H(+) [RHEA:53692]
  2-[(11R)-hydroxy-(5Z,8Z,12E,14Z)-eicosatetraenoyl]-sn-glycero-3-phosphocholine + H2O => (11R)-hydroxy-(5Z,8Z,12E,14Z)-eicosatetraenoate + sn-glycerol 3-phosphocholine + H(+) [RHEA:53688]
  1-(5Z,8Z,11Z,14Z-eicosatetraenoyl)-2-O-hexadecyl-sn-glycero-3-phosphocholine + H2O => 2-O-hexadecyl-sn-glycero-3-phosphocholine + (5Z,8Z,11Z,14Z)-eicosatetraenoate + H(+) [RHEA:41271]
  1-octadecanoyl-2-(5Z,8Z,11Z,14Z-eicosatetraenoyl)-sn-glycero-3-phosphocholine + glycerol => 1-(5Z,8Z,11Z,14Z-eicosatetraenoyl)-glycerol + 1-octadecanoyl-sn-glycero-3-phosphocholine [RHEA:41099]
  1-octadecanoyl-2-(9Z,12Z,15Z-octadecatrienoyl)-sn-glycero-3-phosphocholine + glycerol => 1-(9Z,12Z,15Z-octadecatrienoyl)-glycerol + 1-octadecanoyl-sn-glycero-3-phosphocholine [RHEA:41087]
  Regulation: Activated by cytosolic calcium, which is necessary for binding to membrane lipids. Activated by phosphorylation in response to mitogenic stimuli.
  Location: Cytoplasm. Golgi apparatus membrane. Nucleus envelope
  Function: Has primarily calcium-dependent phospholipase and lysophospholipase activities, with a major role in membrane lipid remodeling and biosynthesis of lipid mediators of the inflammatory response (By similarity). Plays an important role in embryo implantation and parturition through its ability to trigger prostanoid production (By similarity). Preferentially hydrolyzes the ester bond of the fatty acyl group attached at sn-2 position of phospholipids (phospholipase A2 activity). Selectively hydrolyzes sn-2 arachidonoyl group from membrane phospholipids, providing the precursor for eicosanoid biosynthesis via the cyclooxygenase pathway. In an alternative pathway of eicosanoid biosynthesis, hydrolyzes sn-2 fatty acyl chain of eicosanoid lysophospholipids to release free bioactive eicosanoids. Hydrolyzes the ester bond of the fatty acyl group attached at sn-1 position of phospholipids (phospholipase A1 activity) only if an ether linkage rather than an ester linkage is present at the sn-2 position. This hydrolysis is not stereospecific. Has calcium-independent phospholipase A2 and lysophospholipase activities in the presence of phosphoinositides. Has O-acyltransferase activity. Catalyzes the transfer of fatty acyl chains from phospholipids to a primary hydroxyl group of glycerol (sn-1 or sn-3), potentially contributing to monoacylglycerol synthesis (By similarity).
  Evidence for the pathway: by similarity
Member: Phospholipase A2 group V, gene Pla2g5, UniProt P51433, EC 3.1.1.4
  a 1,2-diacyl-sn-glycero-3-phosphocholine + H2O => a 1-acyl-sn-glycero-3-phosphocholine + a fatty acid + H(+) [RHEA:15801]
  1-hexadecanoyl-2-(9Z-octadecenoyl)-sn-glycero-3-phosphocholine + H2O => 1-hexadecanoyl-sn-glycero-3-phosphocholine + (9Z)-octadecenoate + H(+) [RHEA:38779]
  1-hexadecanoyl-2-(5Z,8Z,11Z,14Z-eicosatetraenoyl)-sn-glycero-3-phosphocholine + H2O => 1-hexadecanoyl-sn-glycero-3-phosphocholine + (5Z,8Z,11Z,14Z)-eicosatetraenoate + H(+) [RHEA:40427]
  1-hexadecanoyl-2-(9Z,12Z-octadecadienoyl)-sn-glycero-3-phosphoethanolamine + H2O => 1-hexadecanoyl-sn-glycero-3-phosphoethanolamine + (9Z,12Z)-octadecadienoate + H(+) [RHEA:40815]
  1-hexadecanoyl-2-(5Z,8Z,11Z,14Z-eicosatetraenoyl)-sn-glycero-3-phosphoethanolamine + H2O => 1-hexadecanoyl-sn-glycero-3-phosphoethanolamine + (5Z,8Z,11Z,14Z)-eicosatetraenoate + H(+) [RHEA:40431]
  1-octadecanoyl-2-(5Z,8Z,11Z,14Z-eicosatetraenoyl)-sn-glycero-3-phospho-(1D-myo-inositol) + H2O => 1-octadecanoyl-sn-glycero-3-phospho-(1D-myo-inositol) + (5Z,8Z,11Z,14Z)-eicosatetraenoate + H(+) [RHEA:41215]
  1-hexadecanoyl-2-(9Z-octadecenoyl)-sn-glycero-3-phosphoglycerol + H2O => 1-hexadecanoyl-sn-glycero-3-phosphoglycerol + (9Z)-octadecenoate + H(+) [RHEA:44524]
  N-hexadecanoyl-1,2-di-(9Z-octadecenoyl)-sn-glycero-3-phosphoethanolamine + H2O => N-hexadecanoyl-1-(9Z-octadecenoyl)-sn-glycero-3-phosphoethanolamine + (9Z)-octadecenoate + H(+) [RHEA:45424]
  1'-[1,2-di-(9Z-octadecenoyl)-sn-glycero-3-phospho]-3'-[1-(9Z-octadecenoyl)-sn-glycero-3-phospho]-glycerol + H2O => 1',3'-bis-[1-(9Z-octadecenoyl)-sn-glycero-3-phospho]-glycerol + (9Z)-octadecenoate + H(+) [RHEA:40467]
  1',3'-bis[1,2-di-(9Z-octadecenoyl)-sn-glycero-3-phospho]-glycerol + H2O => 1'-[1,2-di-(9Z-octadecenoyl)-sn-glycero-3-phospho]-3'-[1-(9Z-octadecenoyl)-sn-glycero-3-phospho]-glycerol + (9Z)-octadecenoate + H(+) [RHEA:40463]
  Cofactors: Ca(2+)
  Location: Secreted. Cell membrane. Cytoplasmic vesicle, phagosome. Recycling endosome. Golgi apparatus, cis-Golgi network. Golgi apparatus, trans-Golgi network
  Evidence for the pathway: by similarity
